MNXR117555: neo-carratetraose 4-O-monosulfate beta-hydrolase

Reaction: neocarrabiose + neocarrabiose sulfate = neocarratetraose 4-O-sulfate + H2O
Mass and charge balanced.
Compounds:
- neocarrabiose (MNXM12442; metacycM:CPD-13458), C12H20O10, charge 0, SMILES OC[C@H]1OC(O)[C@H](O)[C@@H](O[C@H]2O[C@@H]3CO[C@@H]([C@H]3O)[C@H]2O)[C@H]1O
- neocarrabiose sulfate (MNXM8938; metacycM:CPD-13445), C12H19O13S, charge -1, SMILES O=S(=O)([O-])O[C@@H]1[C@H](O[C@H]2O[C@@H]3CO[C@@H]([C@H]3O)[C@H]2O)[C@@H](O)C(O)O[C@@H]1CO
- neocarratetraose 4-O-sulfate (MNXM12444; metacycM:CPD-13457), C24H37O22S, charge -1, SMILES O=S(=O)([O-])O[C@@H]1[C@H](O[C@H]2O[C@@H]3CO[C@H]([C@H]2O)[C@H]3O[C@@H]2O[C@H](CO)[C@H](O)[C@H](O[C@H]3O[C@@H]4CO[C@@H]([C@H]4O)[C@H]3O)[C@H]2O)[C@@H](O)[C@H](O)O[C@@H]1CO
- H2O (WATER; mnx:WATER), H2O, charge 0, SMILES [H]O[H]
EC numbers: 3.2.1; 3.2.1.-

The same reaction in each source database:
- MetaCyc RXN-12435: neocarratetraose 4-O-sulfate + H2O => neocarrabiose + neocarrabiose sulfate
- ModelSEED rxn22903 (neo-carratetraose 4-O-monosulfate beta-hydrolase; RXN-12435.c): H2O + neocarratetraose 4-O-sulfate = 3,6-anhydro-alpha-D-galactopyranosyl-(1->3)-4-O-sulfo-D-galactose + neocarrabiose
